Reaction: H2O + 1-Nitro-3-guanidinobenzene <-> Urea + 3-Nitroaniline (SABIO-RK)

Rattus norvegicus: arginase (EC 3.5.3.1), Arg1 (P07824). Source: Synthesis and evaluation of alternative substrates for arginase (PMID 12020133).
  - 1-Nitro-3-guanidinobenzene + H2O => 3-Nitroaniline + Urea; tissue liver; recombinant; pH 9; kcat 0.0015 ± 0.0003333 s^-1, kcat/Km(1-Nitro-3-guanidinobenzene) 0.94 M^-1 s^-1, Km(1-Nitro-3-guanidinobenzene) 0.0016 ± 0.0002 M, concentration(unknown compound) 0.0246 mg/ml, concentration(1-Nitro-3-guanidinobenzene) 2e-05 to 0.0025 M